CPQ
Organism: Homo sapiens
Identifier: Q9Y646
Protein name: Carboxypeptidase Q

Regulation collected from pathway and interaction resources:
- FOXP3 (Forkhead box protein P3) regulates transcription of CPQ [HTRIdb; PMID 20554955]

Intercellular roles and location: ecm, intracellular, receptor, secreted, secreted enzyme, secreted peptidase, transmembrane